Pathway figure: Proposed age effects of increased ROS/RNS levels within hepatocytes following heat stress
Paper: Autophagy Following Heat Stress: The Role of Aging and Protein Nitration. Jamie M. Swanlund, et al. Autophagy. ;4(7):936-939. PMC2577755, F1

Caption: Proposed age effects of increased ROS/RNS levels within hepatocytes following heat stress. Various signaling pathways can be activated by ROS/RNS increases. Activation of the transcription factor nuclear factor-kappaB (NF-κB) can cause the induction of inducible nitric oxide synthase (iNOS) expression, which in turn will dramatically increase levels of intracellular nitric oxide (NO•). Under pathologic conditions, NO• can outcompete superoxide dismutase for reaction with superoxide (O2•−) and form peroxynitrite (ONOO−). ONOO− is remarkably stable and can cause injury to mitochondria by lipid and protein oxidation, DNA damage, and protein nitration. ONOO- reacts with protein tyrosine residues to produce 3-nitrotyrosine (3NT). The presence of 3NT in young animals is reversible and can lead to homeostasis, whereas protein modifications in old animals may cause irreversible protein damage. Induction of autophagy by an unknown transcription factor is a second signaling pathway potentially activated by increased ROS/RNS following heat stress. In young organisms, the autophagic process most often involves efficient recycling of sequestered material, resulting in the cell returning to a homeostatic state. In contrast, aged organisms have a decrease in the efficiency of protein degradation mechanisms, causing accumulation of lipofuscin. ROS/RNS from degraded cellular material (e.g. mitochondria) and iron from both lipofuscin and degraded metallo-proteins allows Fenton chemistry to occur within lysosomes. This in turn produces even more ROS/RNS which can damage the lysosome and inhibit its function, causing an even greater accumulation of undigested lipofuscin and potential leakage of acid hydrolases into the cytosol and production of more ROS/RNS. A third pathway involved following heat stress is activation of the heat shock factor 1 (HSF1) transcription factor. HSF1 binds to the heat shock element (HSE) to induce expression of HSP70 and initiate repair or degradation of damaged/misfolded proteins, a pathway believed to occur optimally in younger organisms. In older organisms, low levels of HSP70 induction and/or function can lead to the accumulation of damaged proteins and formation of aggregates, which in turn produce high levels of ROS/RNS.
